# ESR1 (estrogen receptor 1) (part 1 of 2)

Organism: Homo sapiens
Source: CollecTRI
Content: signed transcription factor to target gene interactions collected from curated and text-mined resources

Activated targets (135):
- ABCG2 (ATP binding cassette subfamily G member 2 (JR blood group)): ExTRI, NTNU curated, TRRUST; PMID 10342828, 14973083, 15695404, 17878748, 19967559, 20705611, 22098950, 23592396, 24103091
- AICDA (activation induced cytidine deaminase): ExTRI, NTNU curated; PMID 19139166, 23181348
- AMH (anti-Mullerian hormone): ExTRI, TRRUST; PMID 13678390
- AURKA (aurora kinase A): ExTRI, GEREDB, NTNU curated; PMID 18497064, 21761334, 21761347
- BCL2 (BCL2 apoptosis regulator): DoRothEA-A, ExTRI, HTRI, TRRUST; PMID 10542244, 11261829, 18414489, 19148464, 19160418, 20664923, 21841772, 9306964
- BIRC5 (baculoviral IAP repeat containing 5): ExTRI, NTNU curated; PMID 17699779
- BLM (BLM RecQ like helicase): TRRUST; PMID 17268063
- BMP2 (bone morphogenetic protein 2): ExTRI, NTNU curated; PMID 12511606, 19009553
- BRCA1 (BRCA1 DNA repair associated): ExTRI, NTNU curated, TRRUST; PMID 11782371, 16229810, 16489025, 17922032
- CCL5 (C-C motif chemokine ligand 5): CytReg, ExTRI; PMID 12603855, 26790618
- CCNA2 (cyclin A2): ExTRI, TRRUST; PMID 15217513, 17681750
- CCND1 (cyclin D1): DoRothEA-A, ExTRI, NTNU curated, SIGNOR, TRRUST; PMID 10500157, 11358796, 11410592, 11477579, 11844790, 11986316, 12554765, 12808053, 12929585, 14764652, 15026472, 15178330 and 26 more
- CDC25A (cell division cycle 25A): TFactS; PMID 16598773
- CDH1 (cadherin 1): DoRothEA-A, ExTRI, HTRI, NTNU curated, TRRUST; PMID 12726856, 14500345, 17893710, 19383788, 19593637, 20101232
- CDKN1A (cyclin dependent kinase inhibitor 1A): ExTRI, NTNU curated, SIGNOR, TRRUST; PMID 11274368, 11517191, 12151347, 15378598, 15557281, 16469747, 16628468, 16847062, 17681750, 20301197, 20696891, 22787161 and 1 more
- CDKN1C (cyclin dependent kinase inhibitor 1C): ExTRI, NTNU curated; PMID 17173074
- CKB (creatine kinase B): ExTRI, NTNU curated; PMID 10411295, 17272396
- CRABP2 (cellular retinoic acid binding protein 2): GEREDB; PMID 15870697
- CRHBP (corticotropin releasing hormone binding protein): ExTRI, GOA, TRRUST; PMID 15345745
- CTSD (cathepsin D): DoRothEA-A, ExTRI, HTRI, NTNU curated, TRRUST; PMID 10037443, 11165043, 16219765, 18414489, 19383337, 19569049, 2350335, 7786196, 8195246, 8524236, 9731700
- CXCL12 (C-X-C motif chemokine ligand 12): CytReg, GOA, TRRUST; PMID 18563714
- CYP11A1 (cytochrome P450 family 11 subfamily A member 1): GEREDB; PMID 11500981, 18511507, 20410197
- CYP2C9 (cytochrome P450 family 2 subfamily C member 9): ExTRI, NTNU curated; PMID 21493749, 24960263
- CYP7B1 (cytochrome P450 family 7 subfamily B member 1): ExTRI, GEREDB; PMID 16606610, 16720094, 18790053
- DACH1 (dachshund family transcription factor 1): ExTRI, NTNU curated; PMID 19605405
- DCT (dopachrome tautomerase): ExTRI, TRRUST; PMID 15892717
- DDIT3 (DNA damage inducible transcript 3): NTNU curated; PMID 11121490
- DHCR24 (24-dehydrocholesterol reductase): GEREDB; PMID 19597241
- DNAAF4 (dynein axonemal assembly factor 4): ExTRI, NTNU curated; PMID 19423554, 22383464
- DNMT1 (DNA methyltransferase 1): ExTRI, NTNU curated; PMID 22975348
- E2F1 (E2F transcription factor 1): ExTRI, NTNU curated, TFactS, TRRUST; PMID 10446910, 12697671, 20215421, 22791811
- EGFR (epidermal growth factor receptor): ExTRI, NTNU curated, TRRUST; PMID 12421825, 12894229, 21705183, 8200909
- EGR1 (early growth response 1): ExTRI, GEREDB; PMID 11335712
- EMP1 (epithelial membrane protein 1): ExTRI, NTNU curated; PMID 10207076
- EP300 (EP300 lysine acetyltransferase): GEREDB; PMID 11279135, 16704985
- EPPIN (epididymal peptidase inhibitor): GEREDB; PMID 20410197
- ERBB2 (erb-b2 receptor tyrosine kinase 2): ExTRI, GEREDB; PMID 10698518, 11713584, 1358436, 15199112, 16115928, 16467117, 16467118, 17992604, 18768663, 19005469, 19915977, 20551150 and 7 more
- ERBB4 (erb-b2 receptor tyrosine kinase 4): ExTRI, NTNU curated; PMID 16912174
- ESR1 (estrogen receptor 1): ExTRI, NTNU curated, TRRUST; PMID 15171726, 16288053, 16326419, 16464951, 16497810, 16507095, 16636675, 16679312, 16690106, 16809346, 17083744, 17130524 and 106 more
- ESRRA (estrogen related receptor alpha): ExTRI, NTNU curated, TRRUST; PMID 12960079, 18174157, 20211987
- ETV4 (ETS variant transcription factor 4): ExTRI, NTNU curated; PMID 16297865
- F12 (coagulation factor XII): ExTRI, SIGNOR, TRRUST; PMID 11459781, 9794469
- FASN (fatty acid synthase): ExTRI, NTNU curated; PMID 23135268
- FGF2 (fibroblast growth factor 2): GEREDB; PMID 14999240
- FGF7 (fibroblast growth factor 7): GEREDB; PMID 14999240, 15311216, 15781986
- FOS (Fos proto-oncogene, AP-1 transcription factor subunit): DoRothEA-A, ExTRI, NTNU curated, TRRUST; PMID 10037443, 11726205, 18414489, 21813366, 8114761, 9528985
- FOXM1 (forkhead box M1): ExTRI, NTNU curated; PMID 20208560, 21763263
- FOXO1 (forkhead box O1): ExTRI, NTNU curated; PMID 17482685
- FOXP1 (forkhead box P1): DoRothEA-A, TRRUST; PMID 18414489, 21901488
- GH1 (growth hormone 1): ExTRI, NTNU curated; PMID 8625613, 9259323
- GJA1 (gap junction protein alpha 1): ExTRI, GEREDB; PMID 12810571, 15028626, 22962310
- GJB2 (gap junction protein beta 2): GEREDB; PMID 15028626
- GREB1 (growth regulating estrogen receptor binding 1): DoRothEA-A, ExTRI, IntAct, NTNU curated, SIGNOR, TRRUST; PMID 17666587, 18414489, 20068169, 21907792, 21984905, 22359603, 23056300, 23403292, 25303530
- HDLBP (high density lipoprotein binding protein): TFactS; PMID 12021179
- HSD17B8 (hydroxysteroid 17-beta dehydrogenase 8): ExTRI, GEREDB; PMID 18852215, 24914937
- HSD3B1 (hydroxy-delta-5-steroid dehydrogenase, 3 beta- and steroid delta-isomerase 1): GEREDB; PMID 18511507, 20410197
- HSPB1 (heat shock protein family B (small) member 1): ExTRI, TRRUST; PMID 10960840, 11174852, 15833836, 8923463
- HTRA2 (HtrA serine peptidase 2): TRRUST; PMID 21486948
- IFI16 (interferon gamma inducible protein 16): GEREDB; PMID 19890043
- IGF1R (insulin like growth factor 1 receptor): ExTRI, GEREDB; PMID 10982795, 15595626, 16087727, 17170218, 19250214, 20021813, 24281069
- IL6 (interleukin 6): CytReg, ExTRI; PMID 11049111, 12761896, 14970864, 16043358, 17932106, 19687301, 23832664, 24939901, 7651415, 7769130, 8175711, 8776731 and 2 more
- INS (insulin): ExTRI, GEREDB, NTNU curated; PMID 16950141, 19433249, 20068169, 20616010, 21029304
- IRS1 (insulin receptor substrate 1): ExTRI, GEREDB; PMID 15595626, 22182837
- JUN (Jun proto-oncogene, AP-1 transcription factor subunit): ExTRI, TRRUST; PMID 10037443, 11477071, 16679312, 17963131
- JUNB (JunB proto-oncogene, AP-1 transcription factor subunit): TRRUST; PMID 11477071
- KCNK5 (potassium two pore domain channel subfamily K member 5): ExTRI, NTNU curated; PMID 21680658
- KCNN3 (potassium calcium-activated channel subfamily N member 3): ExTRI, GEREDB; PMID 12659870
- KDM4B (lysine demethylase 4B): SIGNOR; PMID 20682797
- KDR (kinase insert domain receptor): DoRothEA-A, ExTRI, HTRI, TRRUST; PMID 16574784, 18006642
- KIF18A (kinesin family member 18A): ExTRI, NTNU curated; PMID 19636373
- KLRC3 (killer cell lectin like receptor C3): ExTRI, NTNU curated; PMID 17395694
- KRT13 (keratin 13): ExTRI, NTNU curated; PMID 18951949
- KRT19 (keratin 19): DoRothEA-A, ExTRI, TRRUST; PMID 11026574, 18414489
- LDLR (low density lipoprotein receptor): ExTRI, GEREDB; PMID 11250935, 14568562, 19322023, 9275065
- LEP (leptin): ExTRI, NTNU curated; PMID 20237333
- LHB (luteinizing hormone subunit beta): ExTRI, NTNU curated; PMID 16055746, 2909546, 9453238
- MACROD1 (mono-ADP ribosylhydrolase 1): DoRothEA-A, ExTRI, NTNU curated; PMID 15691879, 17893710, 18206366, 19403568
- MMP13 (matrix metallopeptidase 13): ExTRI, GEREDB, NTNU curated, TRRUST; PMID 16919424, 18358246, 19185056
- MMP2 (matrix metallopeptidase 2): ExTRI, GEREDB, NTNU curated; PMID 18313050, 19861308
- MYC (MYC proto-oncogene, bHLH transcription factor): DoRothEA-A, ExTRI, HTRI, NTNU curated, Pavlidis2021, SIGNOR, TRRUST; PMID 11517191, 14722073, 15073177, 18193094, 18414489, 19569049, 21505052, 21835891, 22396492, 22892083, 8707895
- MYOD1 (myogenic differentiation 1): ExTRI, NTNU curated; PMID 19723510
- NCOA2 (nuclear receptor coactivator 2): SIGNOR; PMID 11477071
- NELL2 (neural EGFL like 2): ExTRI, GEREDB; PMID 20538601
- NEUROD1 (neuronal differentiation 1): GEREDB; PMID 20616010
- NFATC4 (nuclear factor of activated T cells 4): ExTRI, NTNU curated; PMID 18668201
- NME1 (NME/NM23 nucleoside diphosphate kinase 1): ExTRI, NTNU curated; PMID 11796500
- NOS1 (nitric oxide synthase 1): ExTRI, GEREDB; PMID 10571532, 12201806, 12389206, 12777700, 15790731
- NOS3 (nitric oxide synthase 3): ExTRI, GEREDB; PMID 10690351, 11029009, 14742696, 19914929, 22052999
- NPY (neuropeptide Y): ExTRI, GEREDB, NTNU curated; PMID 16198490, 16675543, 18562618
- NR5A2 (nuclear receptor subfamily 5 group A member 2): DoRothEA-A, ExTRI, HTRI, NTNU curated, TRRUST; PMID 16091743, 19376833, 23911789
- NRF1 (nuclear respiratory factor 1): DoRothEA-A, ExTRI, GEREDB, HTRI, TRRUST; PMID 18048642, 21486948, 23892277
- OXTR (oxytocin receptor): ExTRI, NTNU curated; PMID 11694763, 16254027, 23927378, 24275011
- PECR (peroxisomal trans-2-enoyl-CoA reductase): ExTRI, NTNU curated; PMID 12399412
- PGR (progesterone receptor): DoRothEA-A, ExTRI, HTRI, NTNU curated, SIGNOR, TRRUST; PMID 10835496, 10894148, 11000528, 12446585, 12554765, 12706304, 12761896, 12829318, 15019994, 15743834, 16293641, 18414489 and 8 more
- PHLDA1 (pleckstrin homology like domain family A member 1): ExTRI, NTNU curated; PMID 18641796
- PLAC1 (placenta associated 1): ExTRI, TRRUST; PMID 19652226, 24304549
- PMAIP1 (phorbol-12-myristate-13-acetate-induced protein 1): DoRothEA-A, ExTRI, TRRUST; PMID 18414489, 22216287
- PPARGC1A (PPARG coactivator 1 alpha): ExTRI, GEREDB; PMID 16704985, 18511507
- PPARGC1B (PPARG coactivator 1 beta): GEREDB; PMID 16704985
- PRKDC (protein kinase, DNA-activated, catalytic subunit): ExTRI, GEREDB; PMID 20111054
- PRL (prolactin): DoRothEA-A, ExTRI, HTRI, NTNU curated; PMID 10830306, 18022314, 2082192, 3481434, 7649480, 9259323
- PRLR (prolactin receptor): ExTRI, GEREDB, NTNU curated; PMID 16651265, 16705189
- PRSS23 (serine protease 23): ExTRI, NTNU curated; PMID 22291950
- PSEN2 (presenilin 2): NTNU curated, SIGNOR; PMID 14764652, 21984853
- PTGDS (prostaglandin D2 synthase): ExTRI, GEREDB; PMID 20193744
- RARA (retinoic acid receptor alpha): DoRothEA-A, ExTRI, GEREDB, GOA, TRRUST; PMID 10076999, 11038749, 15831516, 15870697, 18414489, 8300756, 8732679, 8912864, 9626663
- S100G (S100 calcium binding protein G): ExTRI, GEREDB; PMID 15062543, 15329476, 15456916, 15635152, 18313836
- SCN8A (sodium voltage-gated channel alpha subunit 8): SIGNOR; PMID 22169964
- SERPINE1 (serpin family E member 1): ExTRI, TRRUST; PMID 15217907
- SGK3 (serum/glucocorticoid regulated kinase family member 3): ExTRI, NTNU curated; PMID 21084382
- SIN3A (SIN3 transcription regulator family member A): ExTRI, NTNU curated; PMID 20920219
- SIRT1 (sirtuin 1): ExTRI, NTNU curated; PMID 21920899, 23658738
- SLC38A2 (solute carrier family 38 member 2): ExTRI, NTNU curated; PMID 25056967
- SNAI1 (snail family transcriptional repressor 1): ExTRI, NTNU curated; PMID 23762395
- SOCS3 (suppressor of cytokine signaling 3): DoRothEA-A, ExTRI, NTNU curated; PMID 16055089, 18414489
- SPP1 (secreted phosphoprotein 1): ExTRI, NTNU curated; PMID 10428965, 11522780, 12761896, 18234909, 9869301
- TAC3 (tachykinin precursor 3): ExTRI, GEREDB, TRRUST; PMID 14592957, 15123623, 24914937
- TEK (TEK receptor tyrosine kinase): ExTRI, NTNU curated; PMID 23027806
- TERT (telomerase reverse transcriptase): DoRothEA-A, ExTRI, HTRI, NTNU curated, TRRUST; PMID 10805720, 12122114, 16690106, 18519947, 18754863, 19360348, 21411498, 21693539, 23409030
- TFF1 (trefoil factor 1): DoRothEA-A, ExTRI, HTRI, NTNU curated, SIGNOR, TRRUST; PMID 10037443, 11517191, 15541729, 16087863, 16219765, 16651411, 17317669, 17938209, 18322535, 18414489, 18543253, 19462000 and 9 more
- TGFA (transforming growth factor alpha): DoRothEA-A, ExTRI, HTRI, SIGNOR, TRRUST; PMID 10828826, 11145955, 11517191, 18414489, 22488924, 8360257, 9667651
- TGFB3 (transforming growth factor beta 3): ExTRI, GEREDB; PMID 11159847, 12580758
- TH (tyrosine hydroxylase): ExTRI, NTNU curated; PMID 15935066, 19818101
- TIMP4 (TIMP metallopeptidase inhibitor 4): ExTRI, GEREDB, NTNU curated; PMID 15273280
- TLR2 (toll like receptor 2): ExTRI, NTNU curated; PMID 24508688
- TMPRSS2 (transmembrane serine protease 2): GEREDB; PMID 19013008
- TNF (tumor necrosis factor): CytReg, ExTRI; PMID 12237295, 15334655, 16483936, 20664923, 23733894
- TRIM25 (tripartite motif containing 25): GEREDB; PMID 15178330
- UBE2I (ubiquitin conjugating enzyme E2 I): ExTRI, NTNU curated; PMID 24086615
- UGT1A4 (UDP glucuronosyltransferase family 1 member A4): ExTRI, GEREDB, SIGNOR, TRRUST; PMID 19546240
- UGT2B15 (UDP glucuronosyltransferase family 2 member B15): TRRUST; PMID 19487245
- VDR (vitamin D receptor): ExTRI, GEREDB, NTNU curated; PMID 12710998, 15664452, 17556531
- VEGFA (vascular endothelial growth factor A): DoRothEA-A, ExTRI, HTRI, TRRUST; PMID 10866309, 10995484, 12208749, 12400015, 14647449, 15774498, 16249470, 16267616, 17272396, 18252963, 18497067, 19398483 and 1 more
- ZEB1 (zinc finger E-box binding homeobox 1): TRRUST; PMID 22391641
- ZFHX3 (zinc finger homeobox 3): DoRothEA-A, ExTRI, TRRUST; PMID 18414489, 21367855

Repressed targets (49):
- RPRM (reprimo, TP53 dependent G2 arrest mediator homolog): ExTRI, NTNU curated; PMID 19917725
- CCL2 (C-C motif chemokine ligand 2): CytReg, GEREDB; PMID 17932106, 20404154
- CAV1 (caveolin 1): DoRothEA-A, ExTRI, NTNU curated; PMID 12138116, 18414489
- RELB (RELB proto-oncogene, NF-kB subunit): GEREDB, HTRI; PMID 17369819, 19433448, 20034404
- GNRHR (gonadotropin releasing hormone receptor): ExTRI, GEREDB; PMID 12947046
- SCN9A (sodium voltage-gated channel alpha subunit 9): SIGNOR; PMID 22169964
- BTG2 (BTG anti-proliferation factor 2): DoRothEA-A, ExTRI, HTRI, TRRUST; PMID 19117054
- TSC22D3 (TSC22 domain family member 3): ExTRI, NTNU curated; PMID 15336700, 23183181
- SCN11A (sodium voltage-gated channel alpha subunit 11): SIGNOR; PMID 22169964
- SCN10A (sodium voltage-gated channel alpha subunit 10): SIGNOR; PMID 22169964
- CYP17A1 (cytochrome P450 family 17 subfamily A member 1): GEREDB; PMID 17158782
- PTMA (prothymosin alpha): ExTRI, TRRUST; PMID 10938099, 11459795, 12149645
- CXCR4 (C-X-C motif chemokine receptor 4): GEREDB; PMID 20308561
- STK11 (serine/threonine kinase 11): ExTRI, NTNU curated; PMID 21689749, 22226967
- PPARG (peroxisome proliferator activated receptor gamma): DoRothEA-A, SIGNOR; PMID 16144913
- NR4A1 (nuclear receptor subfamily 4 group A member 1): ExTRI, NTNU curated; PMID 22683664
- VEGFC (vascular endothelial growth factor C): GEREDB; PMID 20819530
- PROS1 (protein S): ExTRI, GEREDB; PMID 20200160
- STAR (steroidogenic acute regulatory protein): GEREDB; PMID 11500981
- NFE2L2 (NFE2 like bZIP transcription factor 2): GEREDB; PMID 16198475, 19706645
- TNFSF11 (TNF superfamily member 11): CytReg; PMID 11356664
- CD24 (CD24 molecule): DoRothEA-A, ExTRI, HTRI, TRRUST; PMID 18404683
- OXT (oxytocin/neurophysin I prepropeptide): DoRothEA-A, ExTRI, GOA, SIGNOR, TFactS, TRRUST; PMID 10411324, 12047722, 15842231, 19215399, 2108152, 6153132, 8076833, 9397958
- CYP1A1 (cytochrome P450 family 1 subfamily A member 1): DoRothEA-A, ExTRI, GEREDB, HTRI, TRRUST; PMID 15837795, 15858227, 16010691, 16972788, 17511620, 20716622, 22837390
- APOD (apolipoprotein D): GEREDB; PMID 19107621
- CTNNB1 (catenin beta 1): TRRUST; PMID 16628468
- CDKN1B (cyclin dependent kinase inhibitor 1B): ExTRI, TRRUST; PMID 17163418, 17681750
- FLT1 (fms related receptor tyrosine kinase 1): ExTRI, NTNU curated, TRRUST; PMID 15173272, 17242190, 20080630, 20422012
- TSHB (thyroid stimulating hormone subunit beta): ExTRI, GEREDB; PMID 18653622
- CSN2 (casein beta): GEREDB; PMID 11682624
- SREBF1 (sterol regulatory element binding transcription factor 1): ExTRI, NTNU curated; PMID 24277692
- PTGS2 (prostaglandin-endoperoxide synthase 2): GEREDB; PMID 19797124, 20819530
- CXCL8 (C-X-C motif chemokine ligand 8): CytReg, ExTRI, GEREDB; PMID 14991571, 15208657, 16029657, 17932106, 18669446, 19440537
- SNAI2 (snail family transcriptional repressor 2): ExTRI, NTNU curated, SIGNOR; PMID 18588516, 20101232
- EDN1 (endothelin 1): GEREDB; PMID 10432218
- CYP27A1 (cytochrome P450 family 27 subfamily A member 1): GEREDB; PMID 17482558
- FOLR1 (folate receptor alpha): ExTRI, NTNU curated; PMID 12782587
- CRH (corticotropin releasing hormone): DoRothEA-A, ExTRI, SIGNOR, TRRUST; PMID 12161509, 15126558, 15564578, 17947358, 18404132, 18597742, 8408641, 9408232
- WNK4 (WNK lysine deficient protein kinase 4): ExTRI, NTNU curated; PMID 20943203
- TP53 (tumor protein p53): ExTRI, TRRUST; PMID 12750288, 16115928, 17681750, 17699779, 20080630, 20696891, 22787161
- MIR206 (microRNA 206): GEREDB; PMID 17312270
- SCN1A (sodium voltage-gated channel alpha subunit 1): SIGNOR; PMID 22169964
- CYP2C19 (cytochrome P450 family 2 subfamily C member 19): DoRothEA-A, ExTRI, HTRI, TRRUST; PMID 20675569
- SCN5A (sodium voltage-gated channel alpha subunit 5): SIGNOR; PMID 24493753
- NOS2 (nitric oxide synthase 2): ExTRI, GEREDB; PMID 12586786, 12684053, 16271352, 18753331
- NQO1 (NAD(P)H quinone dehydrogenase 1): ExTRI, GEREDB, TRRUST; PMID 20623181
- HSD17B3 (hydroxysteroid 17-beta dehydrogenase 3): GEREDB; PMID 16627580, 17158782
- NR0B2 (nuclear receptor subfamily 0 group B member 2): ExTRI, IntAct, SIGNOR; PMID 10648597, 12842887, 25720568
- PPARA (peroxisome proliferator activated receptor alpha): ExTRI, NTNU curated; PMID 16144913, 16226051

Targets with no sign in the literature, counted as activated by default (450):
- BDNF: ExTRI; PMID 16262660, 7479947
- INHBA (inhibin subunit beta A): ExTRI; PMID 17951260, 19763504
